Protein tyrosine phosphatases non-receptor type (PTPN)
Organism: Homo sapiens
Source: scConnect, family

Members (2):
- PTPN1, PTPN22